Organism: Homo sapiens

Regulation collected from pathway and interaction resources:
- AR (Androgen receptor) regulates transcription of [this gene product] [HTRIdb; PMID 20610535]

Intercellular roles and location: plasma membrane, receptor

Target: TRBV11-3
Identifier: A0A5A6
Protein name: T cell receptor beta variable 11-3